Possible Homo sapiens genes, matched automatically to the figure's text: PAM

Caption: Biological pathways and structures of PDVLNs. Three pathways generate PDVLNs: (1) EXPOs merge with the PM, releasing vesicles to the cell wall. (2) MVB matures to form ILVs, aided by (2a) fungal infection, (2b) plant–microbe symbiosis, or (2c) direct fusion with the PM, releasing ILVs as PDVLNs. (3) MVBs fuse with vacuoles, which then fuse with the PM, releasing ILVs. Created in Biorender. Wang, Q. (2025) https://BioRender.com/wmt01v9
Paper: Plant-Derived Vesicle-like Nanoparticles: Pioneering Sustainable and Effective Approaches for Tissue Repair and Regeneration. Qinjing Wang, et al. Biomolecules. 2025 Aug;15(8). PMC12383455, F1
Pathway figure: Biological pathways and structures of PDVLNs
